SDF2L1 (Homo sapiens): relations recorded in PathBank
These relations were computed from reaction records, so a cited paper may support only one of the underlying steps.

SDF2L1 catalyses a step that follows the step catalysed by CHDH; CYP2D6.
SDF2L1 catalyses a step that precedes the step catalysed by CHDH.